Reaction: glycine + L-phenylalanine = glycyl-DL-phenylalanine + H2O
Mass and charge balanced.
Compounds:
- glycine (MNXM29; chebi:57305), C2H5NO2, charge 0, SMILES [NH3+]CC(=O)[O-]
- L-phenylalanine (MNXM741664; chebi:58095), C9H11NO2, charge 0, SMILES [NH3+][C@@H](CC1=CC=CC=C1)C(=O)[O-]
- glycyl-DL-phenylalanine (MNXM739788; chebi:137014), C11H14N2O3, charge 0, SMILES NCC(=O)NC(CC1=CC=CC=C1)C(=O)O
- H2O (WATER; mnx:WATER), H2O, charge 0, SMILES [H]O[H]

The same reaction in each source database:
- BiGG: Glycine + L-Phenylalanine = H2O H2O + Glycylphenylalanine
- SABIO-RK: H2O + Gly-Phe = Glycine + Phenylalanine
- VMH: Water + Glycylphenylalanine => Glycine + L-phenylalanine

Names: Hydrolysis of glycylphenylalanine; membrane alanyl aminopeptidase
EC numbers: 3.4.11.2 (membrane alanyl aminopeptidase); 3.4.13
Source identifiers: BiGG GLYPHEHYc, SABIO-RK 10588, VMH GLYPHEHYc
MetaNetX MNXR152180
